Organism: Thermomonospora curvata (strain ATCC 19995 / DSM 43183 / JCM 3096 / KCTC 9072 / NBRC 15933 / NCIMB 10081 / Henssen B9)

Member: Phosphoenolpyruvate guanylyltransferase, gene fbiD (Tcur_3458), UniProt D1AB53, EC 2.7.7.105
  phosphoenolpyruvate + GTP + H(+) = enolpyruvoyl-2-diphospho-5'-guanosine + diphosphate [RHEA:30519]
  Evidence for the pathway: by sequence model

Pathway: coenzyme F420 biosynthesis (cofactor biosynthesis) in Thermomonospora curvata (strain ATCC 19995 / DSM 43183 / JCM 3096 / KCTC 9072 / NBRC 15933 / NCIMB 10081 / Henssen B9).
